GMP biosynthesis in Ignicoccus hospitalis (strain KIN4/I / DSM 18386 / JCM 14125)

Class: Purine metabolism

Sub-pathway: GMP from XMP (L-Gln route)
Step 1 of 1: GMP synthase [glutamine-hydrolyzing] subunit A, gene guaAA (Igni_1345), UniProt A8AC69, EC 6.3.5.2
  XMP + L-glutamine + ATP + H2O = GMP + L-glutamate + AMP + diphosphate + 2 H(+) [RHEA:11680]
  Evidence for the pathway: by sequence model
